L-threonine biosynthesis in Brucella suis biovar 1 (strain 1330)

Class: Amino-acid biosynthesis

Sub-pathway: L-threonine from L-aspartate
Step 4 of 5: Homoserine kinase, gene thrB (BR0476), UniProt Q8G256, EC 2.7.1.39
  L-homoserine + ATP = O-phospho-L-homoserine + ADP + H(+) [RHEA:13985]
  Evidence for the pathway: by sequence model
